Pathway figure: Proposed signaling pathway of p53 on OLA-induced liver damage and oxidative stress in vivo and in vitro
Paper: Olaquindox-Induced Liver Damage Involved the Crosstalk of Oxidative Stress and p53 In Vivo and In Vitro. Daowen Li, et al. Oxid Med Cell Longev. 2020;2020:8835207. PMC7762677, F9
Candidate Homo sapiens genes, from OCR of the figure and alias matching: NLRP1, TP53, SOD2, SOD1, SOD3, CAT, MAPK14, MAPK11, MAPK13, MAPK12, MAPK8, MAPK9, MAPK10, CASP1, CASP2, CASP8, CASP9, CASP14, CASP12, CASP3, CASP4, CASP5, CASP6, CASP7, CASP10, MMP9, MMP15, MMP16, MMP17, MMP19, MMP24, MMP28, MMP21, MMP1, MMP2, MMP3, MMP7, MMP8, MMP10, MMP11, MMP12, MMP13, MMP14, MMP23B, MMP20, MMP27, MMP25, BAX

Caption: A proposed signaling pathway of p53 on OLA-induced liver damage and oxidative stress in vivo and in vitro.
